MNXR167734: reaction in the MetaNetX namespace

Reaction: CoA + a 1,2-diacylglycerol = an acyl-CoA + a 1-acylglycerol
Not balanced or not checked.
Compounds:
- CoA (MNXM727276; chebi:57287), C21H32N7O16P3S, charge -4, SMILES CC(C)(COP(=O)([O-])OP(=O)([O-])OC[C@H]1O[C@@H](N2C=NC3=C2N=CN=C3N)[C@H](O)[C@@H]1OP(=O)([O-])[O-])[C@@H](O)C(=O)NCCC(=O)NCCS
- a 1,2-diacylglycerol (MNXM738568; chebi:49172), C5H6O5*2, charge 0, SMILES [*]C(=O)OCC(CO)OC([*])=O
- an acyl-CoA (MNXM729257; chebi:58342), C22H31N7O17P3S*, charge -4, SMILES [*]C(=O)SCCNC(=O)CCNC(=O)[C@H](O)C(C)(C)COP(=O)([O-])OP(=O)([O-])OC[C@H]1O[C@@H](N2C=NC3=C2N=CN=C3N)[C@H](O)[C@@H]1OP(=O)([O-])[O-]
- a 1-acylglycerol (MNXM733609; chebi:35759), C4H7O4*, charge 0, SMILES [*]C(=O)OCC(O)CO

The same reaction in each source database:
- Rhea 39943: a 1-acylglycerol + an acyl-CoA = a 1,2-diacylglycerol + CoA
